Pathway: Basal cell carcinoma - Homo sapiens (human)
KEGG pathway hsa05217
Organism: Homo sapiens (human) (Eukaryotes > Animals > Mammals > Primates)
Class: Human Diseases > Cancer: specific types

Cancer of the skin is the most common cancer in Caucasians and basal cell carcinomas (BCC) account for 90% of all skin cancers. The vast majority of BCC cases are sporadic, though there is a rare familial syndrome basal cell nevus syndrome (BCNS, or Gorlin syndrome) that predisposes to development of BCC. In addition, there is strong epidemiological and genetic evidence that demonstrates UV exposure as a risk factor of prime importance. The development of basal cell carcinoma is associated with constitutive activation of sonic hedgehog signaling. The mutations in SMOH, PTCH1, and SHH in BCCs result in continuous activation of target genes. At a cellular level, sonic hedgehog signaling promotes cell proliferation. Mutations in TP53 are also found with high frequency (>50%) in sporadic BCC.

Interactions and regulation
- Key: -> activation, -| inhibition, => induced expression, =| repressed expression, --- binding, -+- dissociation, ..> indirect effect, -/- lost interaction, ... state change.
- SHH -| PTCH1
- TP53 -/- CDKN1A; GADD45G/GADD45A/GADD45B; BAX; BAK1; DDB2; POLK
- SMO -> SUFU
- SUFU -/- GLI1/GLI2/GLI3
- GLI1/GLI2/GLI3 => BMP2/BMP4; HHIP; GLI1; PTCH1/PTCH2; WNT16 group (WNT16, WNT4, WNT1, WNT2, WNT3, WNT5A, WNT6, WNT7A, WNT7B, WNT8A, WNT8B, WNT10B, WNT11, WNT2B, WNT9A, WNT9B, WNT10A, WNT5B, WNT3A)
- WNT16 group -> FZD10 group (FZD10, FZD2, FZD5, FZD3, FZD1, FZD4, FZD6, FZD7, FZD8, FZD9)
- FZD10 group -> DVL1/DVL2/DVL3
- DVL1/DVL2/DVL3 -| GSK3B
- GSK3B -| CTNNB1
- CTNNB1 -> LEF1 group (LEF1, TCF7, TCF7L2, TCF7L1)
- KIF7 --- SUFU

Genes
- CDKN1A (1026): cyclin dependent kinase inhibitor 1A [K06625]
- APC2 (10297): APC regulator of Wnt signaling pathway 2 [K02085]
- GADD45G (10912): growth arrest and DNA damage inducible gamma [K04402]
- FZD10 (11211): frizzled class receptor 10 [K02842]
- CTNNB1 (1499): catenin beta 1 [K02105]
- DDB2 (1643): damage specific DNA binding protein 2 [K10140]
- GADD45A (1647): growth arrest and DNA damage inducible alpha [K04402]
- DVL1 (1855): dishevelled segment polarity protein 1 [K02353]
- DVL2 (1856): dishevelled segment polarity protein 2 [K02353]
- DVL3 (1857): dishevelled segment polarity protein 3 [K02353]
- FZD2 (2535): frizzled class receptor 2 [K02235]
- GLI1 (2735): GLI family zinc finger 1 [K16797]
- GLI2 (2736): GLI family zinc finger 2 [K16798]
- GLI3 (2737): GLI family zinc finger 3 [K06230]
- GSK3B (2932): glycogen synthase kinase 3 beta [K03083; EC 2.7.11.26]
- APC (324): APC regulator of Wnt signaling pathway [K02085]
- KIF7 (374654): kinesin family member 7 [K18806]
- GADD45B (4616): growth arrest and DNA damage inducible beta [K04402]
- LEF1 (51176): lymphoid enhancer binding factor 1 [K04492]
- WNT16 (51384): Wnt family member 16 [K01558]
- POLK (51426): DNA polymerase kappa [K03511; EC 2.7.7.7]
- SUFU (51684): SUFU negative regulator of hedgehog signaling [K06229]
- WNT4 (54361): Wnt family member 4 [K00408]
- PTCH1 (5727): patched 1 [K06225]
- BAK1 (578): BCL2 antagonist/killer 1 [K14021]
- BAX (581): BCL2 associated X, apoptosis regulator [K02159]
- HHIP (64399): hedgehog interacting protein [K06231]
- SHH (6469): sonic hedgehog signaling molecule [K11988]
- BMP2 (650): bone morphogenetic protein 2 [K04662, K21283]
- BMP4 (652): bone morphogenetic protein 4 [K04662]
- SMO (6608): smoothened, frizzled class receptor [K06226]
- TCF7 (6932): transcription factor 7 [K02620]
- TCF7L2 (6934): transcription factor 7 like 2 [K04491]
- TP53 (7157): tumor protein p53 [K04451]
- WNT1 (7471): Wnt family member 1 [K03209]
- WNT2 (7472): Wnt family member 2 [K00182]
- WNT3 (7473): Wnt family member 3 [K00312]
- WNT5A (7474): Wnt family member 5A [K00444]
- WNT6 (7475): Wnt family member 6 [K00445]
- WNT7A (7476): Wnt family member 7A [K00572]
- WNT7B (7477): Wnt family member 7B [K00572]
- WNT8A (7478): Wnt family member 8A [K00714]
- WNT8B (7479): Wnt family member 8B [K00714]
- WNT10B (7480): Wnt family member 10B [K01357]
- WNT11 (7481): Wnt family member 11 [K01384]
- WNT2B (7482): Wnt family member 2B [K00182]
- WNT9A (7483): Wnt family member 9A [K01064]
- WNT9B (7484): Wnt family member 9B [K01064]
- FZD5 (7855): frizzled class receptor 5 [K02375]
- FZD3 (7976): frizzled class receptor 3 [K02329]
- WNT10A (80326): Wnt family member 10A [K01357]
- WNT5B (81029): Wnt family member 5B [K00444]
- AXIN1 (8312): axin 1 [K02157]
- AXIN2 (8313): axin 2 [K04385]
- FZD1 (8321): frizzled class receptor 1 [K02432]
- FZD4 (8322): frizzled class receptor 4 [K02354]
- FZD6 (8323): frizzled class receptor 6 [K02376]
- FZD7 (8324): frizzled class receptor 7 [K02432]
- FZD8 (8325): frizzled class receptor 8 [K02375]
- FZD9 (8326): frizzled class receptor 9 [K02842]
- TCF7L1 (83439): transcription factor 7 like 1 [K04490]
- PTCH2 (8643): patched 2 [K11101]
- WNT3A (89780): Wnt family member 3A [K00312]

Compounds on the reference map, across all species
Cholesterol

Network elements
- Mutation-inactivated PTCH1 to Hedgehog signaling pathway (N00010): PTCH1* // SMO -> (SUFU+KIF7) // GLI => (BMP2/4,HHIP,GLI1,PTCH,WNT)
- Mutation-activated SMO to Hedgehog signaling pathway (N00017): SMO* -> (SUFU+KIF7) // GLI => (BMP2/4,HHIP,GLI1,PTCH,WNT)
- Mutation-inactivated TP53 to transcription (N00115): TP53* // (CDKN1A,GADD45,BAX,BAK1,DDB2,POLK)

Diseases
- Basal cell carcinoma (H00039)

Drugs
- Vismodegib (USAN/INN); Sonidegib (USAN/INN); Sonidegib phosphate (USAN)

Related pathways
- Cell cycle; p53 signaling pathway; Wnt signaling pathway; Hedgehog signaling pathway; TGF-beta signaling pathway

References
- Tilli CM et al. Molecular aetiology and pathogenesis of basal cell carcinoma. Br J Dermatol 152:1108-24 (2005) doi:10.1111/j.1365-2133.2005.06587.x
- Saldanha G et al. Basal cell carcinoma: a dermatopathological and molecular biological update. Br J Dermatol 148:195-202 (2003) doi:10.1046/j.1365-2133.2003.05151.x
- Daya-Grosjean L and Couve-Privat S. Sonic hedgehog signaling in basal cell carcinomas. Cancer Lett 225:181-92 (2005) doi:10.1016/j.canlet.2004.10.003
- Tsai KY and Tsao H. The genetics of skin cancer. Am J Med Genet C Semin Med Genet 131C:82-92 (2004) doi:10.1002/ajmg.c.30037
- Athar M et al. Hedgehog signalling in skin development and cancer. Exp Dermatol 15:667-77 (2006) doi:10.1111/j.1600-0625.2006.00473.x
- Rubin AI et al. Basal-cell carcinoma. N Engl J Med 353:2262-9 (2005) doi:10.1056/NEJMra044151
- Saldanha G. The Hedgehog signalling pathway and cancer.
- Saldanha G et al. Nuclear beta-catenin in basal cell carcinoma correlates with increased proliferation. Br J Dermatol 151:157-64 (2004) doi:10.1111/j.1365-2133.2004.06048.x
- Pasca di Magliano M and Hebrok M. Hedgehog signalling in cancer formation and maintenance. Nat Rev Cancer 3:903-11 (2003) doi:10.1038/nrc1229
- Reifenberger J et al. Somatic mutations in the PTCH, SMOH, SUFUH and TP53 genes in sporadic basal cell carcinomas. Br J Dermatol 152:43-51 (2005) doi:10.1111/j.1365-2133.2005.06353.x
- Cohen MM Jr. The hedgehog signaling network. Am J Med Genet A 123:5-28 (2003) doi:10.1002/ajmg.a.20495
- Yamazaki F et al. Immunohistochemical detection for nuclear beta-catenin in sporadic basal cell carcinoma. Br J Dermatol 145:771-7 (2001) doi:10.1046/j.1365-2133.2001.04468.x
- Erb P et al. Role of apoptosis in basal cell and squamous cell carcinoma formation. Immunol Lett 100:68-72 (2005) doi:10.1016/j.imlet.2005.06.008
- Toftgard R. Hedgehog signalling in cancer. Cell Mol Life Sci 57:1720-31 (2000) doi:10.1007/PL00000654
- Wu F et al. Hedgehog Signaling: From Basic Biology to Cancer Therapy. Cell Chem Biol 24:252-280 (2017) doi:10.1016/j.chembiol.2017.02.010
- Otsuka A et al. Hedgehog signaling in basal cell carcinoma. J Dermatol Sci 78:95-100 (2015) doi:10.1016/j.jdermsci.2015.02.007
